Organisms with evidence: Arabidopsis thaliana, Nicotiana tabacum
Source: MetaCyc

Reactions in order:
1. UDP-α-D-glucose + salicylate => salicylate β-D-glucose ester + UDP (EC 2.4.1.-)
   enzyme: salicylate glucosyltransferase (ester-forming) [Arabidopsis thaliana], encoded by AT2G43820 (At2g43820)
   enzyme: salicylate glucosyltransferase [Nicotiana tabacum], encoded by TOGT1 (Q9AT54)

Genes (2): AT2G43820, TOGT1

This is the pathway salicylate glucosides biosynthesis III

Identifier: PWY-6624
Synonyms: salicylic acid glucosides biosynthesis III; salicylate glucose ester biosynthesis; SA glucose ester biosynthesis; SGE biosynthesis
Pathway class: Salicylate Glycosylation
Expected taxonomic range: Nicotiana tabacum; Ipomoea nil; Arabidopsis thaliana
